Penicillin G biosynthesis in Aspergillus nidulans (strain FGSC A4 / ATCC 38163 / CBS 112.46 / NRRL 194 / M139) (Emericella nidulans)

Class: Antibiotic biosynthesis

Sub-pathway: penicillin G from L-alpha-aminoadipate and L-cysteine and L-valine
Step 1 of 3: N-(5-amino-5-carboxypentanoyl)-L-cysteinyl-D-valine synthase, gene acvA, UniProt P27742, EC 6.3.2.26
  L-2-aminoadipate + L-valine + L-cysteine + 3 ATP + H2O => N-[(5S)-5-amino-5-carboxypentanoyl]-L-cysteinyl-D-valine + 3 AMP + 3 diphosphate + 3 H(+) [RHEA:23196] PMID:2645274
  Cofactors: pantetheine 4'-phosphate, Mg(2+)
  Location: Cytoplasm, cytosol. Vacuole membrane; Peripheral membrane protein
  Evidence for the pathway: experimental (PMID:2645274)
Step 2 of 3: Isopenicillin N synthase, gene ipnA, UniProt P05326, EC 1.21.3.1
  N-[(5S)-5-amino-5-carboxypentanoyl]-L-cysteinyl-D-valine + O2 => isopenicillin N + 2 H2O [RHEA:22428] PMID:11755401, PMID:28703303, PMID:3319778
  Cofactors: Fe(2+)
  Location: Cytoplasm, cytosol
  Function: Isopenicillin N synthase; part of the gene cluster that mediates the biosynthesis of penicillin, the world's most important antibiotic (PubMed:11755401, PubMed:3319778). IpnA catalyzes the cyclization of the tripeptide N-[(5S)-5-amino-5-carboxypentanoyl]-L-cysteinyl-D-valine (LLD-ACV or ACV) to form isopenicillin N (IPN) that contains the beta-lactam nucleus (PubMed:11755401, PubMed:28703303, PubMed:3319778). The penicillin biosynthesis occurs via 3 enzymatic steps, the first corresponding to the production of the tripeptide N-[(5S)-5-amino-5-carboxypentanoyl]-L-cysteinyl-D-valine (LLD-ACV or ACV) by the NRPS acvA. The tripeptide ACV is then cyclized to isopenicillin N (IPN) by the isopenicillin N synthase ipnA that forms the beta-lactam nucleus. Finally, the alpha-aminoadipyl side chain is exchanged for phenylacetic acid by the isopenicillin N acyltransferase penDE to yield penicillin in the peroxisomal matrix (By similarity).
  Evidence for the pathway: experimental (PMID:3319778)
Step 3 of 3: Acyl-coenzyme A:6-aminopenicillanic-acid-acyltransferase 40 kDa form, gene penDE, UniProt P21133, EC 2.3.1.164
  isopenicillin N + phenylacetyl-CoA + H2O => penicillin G + L-2-aminoadipate + CoA + H(+) [RHEA:20720] PMID:2110531, PMID:2120195
  Location: Peroxisome matrix
  Function: Nonribosomal peptide synthetase; part of the gene cluster that mediates the biosynthesis of penicillin, the world's most important antibiotic (PubMed:2110531, PubMed:2120195). AatA catalyzes the exchange of the alpha-aminoadipyl side chain of isopenicillin N for phenylacetic acid to yield penicillin (PubMed:2110531, PubMed:2120195). This step occurs in the peroxisomal matrix and the penM and paaT transporters are involved in the isopenicillin N and phenylacetic acid import into the peroxisome, respectively (By similarity). The penicillin biosynthesis occurs via 3 enzymatic steps, the first corresponding to the production of the tripeptide N-[(5S)-5-amino-5-carboxypentanoyl]-L-cysteinyl-D-valine (LLD-ACV or ACV) by the NRPS acvA. The tripeptide ACV is then cyclized to isopenicillin N (IPN) by the isopenicillin N synthase ipnA that forms the beta-lactam nucleus. Finally, the alpha-aminoadipyl side chain is exchanged for phenylacetic acid by the isopenicillin N acyltransferase penDE to yield penicillin in the peroxisomal matrix (By similarity).
  Evidence for the pathway: experimental (PMID:2110531, PMID:2120195)
